A KEGG reference pathway (all organisms)

## Reaction sequence 1
(1) L-Phenylalanine => trans-Cinnamate. Reaction R00697: L-Phenylalanine <=> trans-Cinnamate + Ammonia [EC 4.3.1.24, 4.3.1.25]. Catalysed by phenylalanine ammonia-lyase (PAL, K10775); phenylalanine/tyrosine ammonia-lyase (PTAL, K13064). Genes: Arabidopsis PAL1, PAL4, PAL2, PAL3.
(2) trans-Cinnamate => 4-Coumarate. Reaction R02253: trans-Cinnamate + [Reduced NADPH---hemoprotein reductase] + Oxygen <=> 4-Coumarate + [Oxidized NADPH---hemoprotein reductase] + H2O [EC 1.14.14.91]. Catalysed by trans-cinnamate 4-monooxygenase (CYP73A, K00487). Genes: Arabidopsis C4H.
(3) New starting compound: L-Tyrosine => 4-Coumarate. Reaction R00737: L-Tyrosine <=> 4-Coumarate + Ammonia [EC 4.3.1.23, 4.3.1.25]. Catalysed by phenylalanine/tyrosine ammonia-lyase (PTAL, K13064).
(4) 4-Coumarate => p-Coumaroyl-CoA. Reaction R01616: ATP + 4-Coumarate + CoA <=> AMP + Diphosphate + p-Coumaroyl-CoA [EC 6.2.1.12]. Catalysed by 4-coumarate--CoA ligase (K01904). Genes: Arabidopsis 4CL1, ACOS5, 4CL3, 4CL5, 4CL2, AT4G05160, AT4G19010, AT5G63380.
(5) p-Coumaroyl-CoA => 4-Hydroxycinnamyl aldehyde. Reaction R01615: 4-Hydroxycinnamyl aldehyde + CoA + NADP+ <=> p-Coumaroyl-CoA + NADPH + H+ [EC 1.2.1.44]. Catalysed by cinnamoyl-CoA reductase (CCR, K09753). Genes: Arabidopsis CCR1, AT1G51410, CCR2, AT5G19440.
(6) 4-Hydroxycinnamyl aldehyde => 4-Coumaryl alcohol. Reaction R07437: 4-Hydroxycinnamyl aldehyde + NADPH + H+ <=> 4-Coumaryl alcohol + NADP+ [EC 1.1.1.195]. Catalysed by cinnamyl-alcohol dehydrogenase (CAD, K00083); cinnamyl-alcohol dehydrogenase (K22395). Genes: Arabidopsis CAD1, CAD2, CAD3, ATCAD4, CAD5, CAD6, ELI3-1, ELI3-2, CAD9, AT1G30760, MEE23.
(7) From the product of step 4: p-Coumaroyl-CoA => 4-Coumaroylshikimate. Reaction R02416: p-Coumaroyl-CoA + Shikimate <=> CoA + 4-Coumaroylshikimate [EC 2.3.1.133]. Catalysed by shikimate O-hydroxycinnamoyltransferase (HCT, K13065). Genes: Arabidopsis SHT, HCT, AT5G57840.
(8) 4-Coumaroylshikimate => 5-O-Caffeoylshikimic acid. Reaction R06582: 4-Coumaroylshikimate + [Reduced NADPH---hemoprotein reductase] + Oxygen <=> 5-O-Caffeoylshikimic acid + [Oxidized NADPH---hemoprotein reductase] + H2O [EC 1.14.14.96]. Catalysed by 5-O-(4-coumaroyl)-D-quinate 3'-monooxygenase (CYP98A, C3'H, K09754). Genes: Arabidopsis CYP98A3.
(9) 5-O-Caffeoylshikimic acid => Caffeoyl-CoA. Reaction R07433: 5-O-Caffeoylshikimic acid + CoA <=> Caffeoyl-CoA + Shikimate [EC 2.3.1.133]. Catalysed by shikimate O-hydroxycinnamoyltransferase (HCT, K13065). Genes: Arabidopsis SHT, HCT, AT5G57840.
(10) Caffeoyl-CoA => Feruloyl-CoA. Reaction R01942: S-Adenosyl-L-methionine + Caffeoyl-CoA <=> S-Adenosyl-L-homocysteine + Feruloyl-CoA [EC 2.1.1.104]. Catalysed by caffeoyl-CoA O-methyltransferase (K00588). Genes: Arabidopsis AT1G24735, CCOAMT, AT4G26220, CCoAOMT1.
(11) Feruloyl-CoA => Coniferyl aldehyde. Reaction R02193: Coniferyl aldehyde + CoA + NADP+ <=> Feruloyl-CoA + NADPH + H+ [EC 1.2.1.44]. Catalysed by cinnamoyl-CoA reductase (CCR, K09753). Genes: Arabidopsis CCR1, AT1G51410, CCR2, AT5G19440.
(12) Coniferyl aldehyde => Coniferyl alcohol. Reaction R02593: Coniferyl alcohol + NADP+ <=> Coniferyl aldehyde + NADPH + H+ [EC 1.1.1.194, 1.1.1.195]. Catalysed by cinnamyl-alcohol dehydrogenase (CAD, K00083); cinnamyl-alcohol dehydrogenase (K22395). Genes: Arabidopsis CAD1, CAD2, CAD3, ATCAD4, CAD5, CAD6, ELI3-1, ELI3-2, CAD9, AT1G30760, MEE23.
(13) From the product of step 11: Coniferyl aldehyde => 5-Hydroxyconiferaldehyde. Reaction R06572: Coniferyl aldehyde + NADPH + H+ + Oxygen <=> 5-Hydroxyconiferaldehyde + NADP+ + H2O [EC 1.14.13.-]. Catalysed by ferulate-5-hydroxylase (CYP84A, F5H, K09755). Genes: Arabidopsis FAH1, CYP84A4.
(14) 5-Hydroxyconiferaldehyde => Sinapoyl aldehyde. Reaction R06576: 5-Hydroxyconiferaldehyde + S-Adenosyl-L-methionine <=> Sinapoyl aldehyde + S-Adenosyl-L-homocysteine [EC 2.1.1.68]. Catalysed by caffeic acid 3-O-methyltransferase / acetylserotonin O-methyltransferase / flavone 3'-O-methyltransferase (COMT, K13066). Genes: Arabidopsis OMT1.
(15) Sinapoyl aldehyde => Sinapyl alcohol. Reaction R03918: Sinapyl alcohol + NADP+ <=> Sinapoyl aldehyde + NADPH + H+ [EC 1.1.1.195]. Catalysed by cinnamyl-alcohol dehydrogenase (CAD, K00083); cinnamyl-alcohol dehydrogenase (K22395). Genes: Arabidopsis CAD1, CAD2, CAD3, ATCAD4, CAD5, CAD6, ELI3-1, ELI3-2, CAD9, AT1G30760, MEE23.

## Further reactions
  trans-Cinnamate => Cinnamoyl-CoA. Reaction R02255: ATP + trans-Cinnamate + CoA <=> AMP + Diphosphate + Cinnamoyl-CoA [EC 6.2.1.12]. Catalysed by 4-coumarate--CoA ligase (K01904). Genes: Arabidopsis 4CL1, ACOS5, 4CL3, 4CL5, 4CL2, AT4G05160, AT4G19010, AT5G63380.
  Cinnamoyl-CoA => Cinnamaldehyde. Reaction R02506: Cinnamaldehyde + CoA + NADP+ <=> Cinnamoyl-CoA + NADPH + H+ [EC 1.2.1.44]. Catalysed by cinnamoyl-CoA reductase (CCR, K09753). Genes: Arabidopsis CCR1, AT1G51410, CCR2, AT5G19440.
  Cinnamoyl-CoA => p-Coumaroyl-CoA. Reaction R08815: Cinnamoyl-CoA + [Reduced NADPH---hemoprotein reductase] + Oxygen <=> p-Coumaroyl-CoA + [Oxidized NADPH---hemoprotein reductase] + H2O [EC 1.14.14.91, 1.14.13.11]. Catalysed by trans-cinnamate 4-monooxygenase (CYP73A, K00487). Genes: Arabidopsis C4H.
  p-Coumaroyl-CoA => p-Coumaroyl quinic acid. Reaction R07432: p-Coumaroyl-CoA + Quinate <=> CoA + p-Coumaroyl quinic acid [EC 2.3.1.133]. Catalysed by shikimate O-hydroxycinnamoyltransferase (HCT, K13065). Genes: Arabidopsis SHT, HCT, AT5G57840.
  p-Coumaroyl quinic acid => Chlorogenate. Reaction R04342: p-Coumaroyl quinic acid + [Reduced NADPH---hemoprotein reductase] + Oxygen <=> Chlorogenate + [Oxidized NADPH---hemoprotein reductase] + H2O [EC 1.14.14.96]. Catalysed by 5-O-(4-coumaroyl)-D-quinate 3'-monooxygenase (CYP98A, C3'H, K09754). Genes: Arabidopsis CYP98A3.
  Chlorogenate => Caffeoyl-CoA. Reaction R01945: Caffeoyl-CoA + Quinate <=> CoA + Chlorogenate [EC 2.3.1.133, 2.3.1.99]. Catalysed by shikimate O-hydroxycinnamoyltransferase (HCT, K13065). Genes: Arabidopsis SHT, HCT, AT5G57840.
  Caffeoyl-CoA => Caffeic aldehyde. Reaction R01941: Caffeic aldehyde + CoA + NADP+ <=> Caffeoyl-CoA + NADPH + H+ [EC 1.2.1.44]. Catalysed by cinnamoyl-CoA reductase (CCR, K09753). Genes: Arabidopsis CCR1, AT1G51410, CCR2, AT5G19440.
  Caffeic aldehyde => Caffeyl alcohol. Reaction R06571: Caffeic aldehyde + NADPH + H+ <=> Caffeyl alcohol + NADP+ [EC 1.1.1.195]. Catalysed by cinnamyl-alcohol dehydrogenase (CAD, K00083). Genes: Arabidopsis CAD1, CAD2, CAD3, ATCAD4, CAD5, CAD6, ELI3-1, ELI3-2, CAD9.
  Caffeyl alcohol => Coniferyl alcohol. Reaction R06575: Caffeyl alcohol + S-Adenosyl-L-methionine <=> Coniferyl alcohol + S-Adenosyl-L-homocysteine [EC 2.1.1.68]. Catalysed by caffeic acid 3-O-methyltransferase / acetylserotonin O-methyltransferase / flavone 3'-O-methyltransferase (COMT, K13066). Genes: Arabidopsis OMT1.
  Coniferyl alcohol => Coniferin. Reaction R02594: UDP-glucose + Coniferyl alcohol <=> UDP + Coniferin [EC 2.4.1.111]. Catalysed by coniferyl-alcohol glucosyltransferase (UGT72E, K12356). Genes: Arabidopsis UGT72E1, UGT72E3, UGT72E2.
  Coniferin => Coniferyl alcohol. Reaction R02595: Coniferin + H2O <=> Coniferyl alcohol + D-Glucose [EC 3.2.1.126]. Catalysed by coniferin beta-glucosidase (K28924).
  Reaction R02596: Coniferyl alcohol <=> Guaiacyl lignin [EC 1.11.1.21, 1.11.1.7]. Catalysed by peroxidase (K00430); catalase-peroxidase (katG, K03782); peroxiredoxin 6 (PRDX6, K11188). Genes: human PRDX6; Arabidopsis AT1G05240, AT1G05250, RCI3, PER4, AT1G14550, AT1G24110, AT1G30870, AT1G34510, AT1G44970, AT1G49570, AT1G68850, AT1G71695, AT1G77100, AT2G18140, AT2G18150, AT2G18980, AT2G22420, AT2G24800, AT2G34060, AT2G35380, AT2G37130, AT2G38380, AT2G38390, AT2G39040, AT2G41480, AT2G43480, AT3G01190, AT3G03670, AT3G17070, AT3G21770, AT3G28200, AT3G32980, PRXCA, PRXCB, AT3G49960, AT3G50990, Prx37, AT4G08780, AT4G11290, AT4G16270, AT4G17690, PRXR1, AT4G25980, AT4G26010, AT4G30170, AT4G31760, AT4G33420, AT4G33870, AT4G36430, AT4G37520, AT4G37530, PRX52, PA2, AT5G06730, AT5G14130, AT5G15180, AT5G17820, AT5G19880, AT5G19890, RHS18, AT5G24070, AT5G39580, AT5G40150, PER64, AT5G47000, AT5G51890, AT5G58390, AT5G58400, AT5G64100, AT5G64110, AT5G64120, AT5G66390, RHS19, PER1; E. coli katG.
  Coniferyl alcohol => 5-Hydroxyconiferyl alcohol. Reaction R06573: Coniferyl alcohol + NADPH + H+ + Oxygen <=> 5-Hydroxyconiferyl alcohol + NADP+ + H2O [EC 1.14.13.-]. Catalysed by ferulate-5-hydroxylase (CYP84A, F5H, K09755). Genes: Arabidopsis FAH1, CYP84A4.
  5-Hydroxyconiferyl alcohol => Sinapyl alcohol. Reaction R06577: 5-Hydroxyconiferyl alcohol + S-Adenosyl-L-methionine <=> Sinapyl alcohol + S-Adenosyl-L-homocysteine [EC 2.1.1.68]. Catalysed by caffeic acid 3-O-methyltransferase / acetylserotonin O-methyltransferase / flavone 3'-O-methyltransferase (COMT, K13066). Genes: Arabidopsis OMT1.
  Sinapyl alcohol => Syringin. Reaction R03605: UDP-glucose + Sinapyl alcohol <=> UDP + Syringin [EC 2.4.1.111]. Catalysed by coniferyl-alcohol glucosyltransferase (UGT72E, K12356). Genes: Arabidopsis UGT72E1, UGT72E3, UGT72E2.
  Syringin => Sinapyl alcohol. Reaction R03604: Syringin + H2O <=> Sinapyl alcohol + D-Glucose [EC 3.2.1.126]. Enzyme: coniferin beta-glucosidase.
  Reaction R03919: Sinapyl alcohol <=> Syringyl lignin [EC 1.11.1.21, 1.11.1.7]. Catalysed by peroxidase (K00430); catalase-peroxidase (katG, K03782); peroxiredoxin 6 (PRDX6, K11188). Genes: human PRDX6; Arabidopsis AT1G05240, AT1G05250, RCI3, PER4, AT1G14550, AT1G24110, AT1G30870, AT1G34510, AT1G44970, AT1G49570, AT1G68850, AT1G71695, AT1G77100, AT2G18140, AT2G18150, AT2G18980, AT2G22420, AT2G24800, AT2G34060, AT2G35380, AT2G37130, AT2G38380, AT2G38390, AT2G39040, AT2G41480, AT2G43480, AT3G01190, AT3G03670, AT3G17070, AT3G21770, AT3G28200, AT3G32980, PRXCA, PRXCB, AT3G49960, AT3G50990, Prx37, AT4G08780, AT4G11290, AT4G16270, AT4G17690, PRXR1, AT4G25980, AT4G26010, AT4G30170, AT4G31760, AT4G33420, AT4G33870, AT4G36430, AT4G37520, AT4G37530, PRX52, PA2, AT5G06730, AT5G14130, AT5G15180, AT5G17820, AT5G19880, AT5G19890, RHS18, AT5G24070, AT5G39580, AT5G40150, PER64, AT5G47000, AT5G51890, AT5G58390, AT5G58400, AT5G64100, AT5G64110, AT5G64120, AT5G66390, RHS19, PER1; E. coli katG.
  Reaction R07443: 5-Hydroxyconiferyl alcohol <=> 5-Hydroxy-guaiacyl lignin [EC 1.11.1.21, 1.11.1.7]. Catalysed by peroxidase (K00430); catalase-peroxidase (katG, K03782); peroxiredoxin 6 (PRDX6, K11188). Genes: human PRDX6; Arabidopsis AT1G05240, AT1G05250, RCI3, PER4, AT1G14550, AT1G24110, AT1G30870, AT1G34510, AT1G44970, AT1G49570, AT1G68850, AT1G71695, AT1G77100, AT2G18140, AT2G18150, AT2G18980, AT2G22420, AT2G24800, AT2G34060, AT2G35380, AT2G37130, AT2G38380, AT2G38390, AT2G39040, AT2G41480, AT2G43480, AT3G01190, AT3G03670, AT3G17070, AT3G21770, AT3G28200, AT3G32980, PRXCA, PRXCB, AT3G49960, AT3G50990, Prx37, AT4G08780, AT4G11290, AT4G16270, AT4G17690, PRXR1, AT4G25980, AT4G26010, AT4G30170, AT4G31760, AT4G33420, AT4G33870, AT4G36430, AT4G37520, AT4G37530, PRX52, PA2, AT5G06730, AT5G14130, AT5G15180, AT5G17820, AT5G19880, AT5G19890, RHS18, AT5G24070, AT5G39580, AT5G40150, PER64, AT5G47000, AT5G51890, AT5G58390, AT5G58400, AT5G64100, AT5G64110, AT5G64120, AT5G66390, RHS19, PER1; E. coli katG.
  Coniferyl alcohol => Coniferyl acetate. Reaction R10253: Coniferyl alcohol + Acetyl-CoA <=> Coniferyl acetate + CoA [EC 2.3.1.-]. Catalysed by coniferyl alcohol acyltransferase (CFAT, K17054).
  Coniferyl acetate => Isoeugenol. Reaction R09931: Isoeugenol + Acetate + NADP+ <=> Coniferyl acetate + NADPH + H+ [EC 1.1.1.319]. Catalysed by isoeugenol synthase (IGS1, K17056).
  Isoeugenol => Methylisoeugenol. Reaction R07240: S-Adenosyl-L-methionine + Isoeugenol <=> S-Adenosyl-L-homocysteine + Methylisoeugenol [EC 2.1.1.146, 2.1.1.279]. Catalysed by (iso)eugenol O-methyltransferase (IEMT1, K17057); trans-anol O-methyltransferase (AIMT1, K17059).
  Coniferyl acetate => Eugenol. Reaction R10248: Coniferyl acetate + NADPH + H+ <=> Eugenol + NADP+ + Acetate [EC 1.1.1.318]. Catalysed by eugenol synthase (EGS1, K17055).
  Eugenol => Methyleugenol. Reaction R10250: Eugenol + S-Adenosyl-L-methionine <=> Methyleugenol + S-Adenosyl-L-homocysteine [EC 2.1.1.146]. Catalysed by (iso)eugenol O-methyltransferase (IEMT1, K17057); eugenol/chavicol O-methyltransferase (EOMT1, CVOMT1, K17058).
  Caffeic aldehyde => Coniferyl aldehyde. Reaction R06574: Caffeic aldehyde + S-Adenosyl-L-methionine <=> Coniferyl aldehyde + S-Adenosyl-L-homocysteine [EC 2.1.1.68]. Catalysed by caffeic acid 3-O-methyltransferase / acetylserotonin O-methyltransferase / flavone 3'-O-methyltransferase (COMT, K13066). Genes: Arabidopsis OMT1.
  Coniferyl aldehyde => Ferulate. Reaction R05700: Coniferyl aldehyde + H2O + NAD+ <=> Ferulate + NADH + H+ [EC 1.2.1.68]. Catalysed by coniferyl-aldehyde dehydrogenase (REF1, K12355). Genes: Arabidopsis ALDH2C4.
  Ferulate => Feruloyl-CoA. Reaction R02194: ATP + Ferulate + CoA <=> AMP + Diphosphate + Feruloyl-CoA [EC 6.2.1.12]. Catalysed by 4-coumarate--CoA ligase (K01904). Genes: Arabidopsis 4CL1, ACOS5, 4CL3, 4CL5, 4CL2, AT4G05160, AT4G19010, AT5G63380.
  Reaction R06584: Feruloyl-CoA <=> 5-Hydroxyferuloyl-CoA.
  5-Hydroxyferuloyl-CoA => 5-Hydroxyconiferaldehyde. Reaction R06569: 5-Hydroxyferuloyl-CoA + NADPH + H+ <=> 5-Hydroxyconiferaldehyde + CoA + NADP+ [EC 1.2.1.44]. Catalysed by cinnamoyl-CoA reductase (CCR, K09753). Genes: Arabidopsis CCR1, AT1G51410, CCR2, AT5G19440.
  5-Hydroxyconiferaldehyde => 5-Hydroxyconiferyl alcohol. Reaction R06570: 5-Hydroxyconiferaldehyde + NADPH + H+ <=> 5-Hydroxyconiferyl alcohol + NADP+ [EC 1.1.1.195]. Catalysed by cinnamyl-alcohol dehydrogenase (CAD, K00083); cinnamyl-alcohol dehydrogenase (K22395). Genes: Arabidopsis CAD1, CAD2, CAD3, ATCAD4, CAD5, CAD6, ELI3-1, ELI3-2, CAD9, AT1G30760, MEE23.
  5-Hydroxyferuloyl-CoA => Sinapoyl-CoA. Reaction R06578: 5-Hydroxyferuloyl-CoA + S-Adenosyl-L-methionine <=> Sinapoyl-CoA + S-Adenosyl-L-homocysteine [EC 2.1.1.104]. Catalysed by caffeoyl-CoA O-methyltransferase (K00588). Genes: Arabidopsis AT1G24735, CCOAMT, AT4G26220, CCoAOMT1.
  Sinapoyl-CoA => Sinapoyl aldehyde. Reaction R02220: Sinapoyl aldehyde + CoA + NADP+ <=> Sinapoyl-CoA + NADPH + H+ [EC 1.2.1.44]. Catalysed by cinnamoyl-CoA reductase (CCR, K09753). Genes: Arabidopsis CCR1, AT1G51410, CCR2, AT5G19440.
  Sinapoyl aldehyde => Sinapate. Reaction R07441: Sinapoyl aldehyde + NAD+ + H2O <=> Sinapate + NADH + H+ [EC 1.2.1.68]. Catalysed by coniferyl-aldehyde dehydrogenase (REF1, K12355). Genes: Arabidopsis ALDH2C4.
  Sinapate => Sinapoyl-CoA. Reaction R02221: ATP + Sinapate + CoA <=> AMP + Diphosphate + Sinapoyl-CoA [EC 6.2.1.12]. Catalysed by 4-coumarate--CoA ligase (K01904). Genes: Arabidopsis 4CL1, ACOS5, 4CL3, 4CL5, 4CL2, AT4G05160, AT4G19010, AT5G63380.
  Sinapate => 1-O-Sinapoyl-beta-D-glucose. Reaction R02380: UDP-glucose + Sinapate <=> UDP + 1-O-Sinapoyl-beta-D-glucose [EC 2.4.1.120, 2.4.1.126]. Catalysed by sinapate 1-glucosyltransferase (BRT1, K13068). Genes: Arabidopsis UGT84A2, UGT84A1, UGT84A3, UGT84A4.
  1-O-Sinapoyl-beta-D-glucose => Sinapine. Reaction R03075: D-Glucose + Sinapine <=> 1-O-Sinapoyl-beta-D-glucose + Choline [EC 2.3.1.91]. Catalysed by serine carboxypeptidase-like 19 (SCPL19, SNG2, K09756). Genes: Arabidopsis SCPL19.
  Sinapine => Sinapate. Reaction R02381: Sinapine + H2O <=> Sinapate + Choline [EC 3.1.1.49]. Enzyme: sinapine esterase.
  1-O-Sinapoyl-beta-D-glucose => Sinapoyl malate. Reaction R03323: 1-O-Sinapoyl-beta-D-glucose + (S)-Malate <=> D-Glucose + Sinapoyl malate [EC 2.3.1.92]. Catalysed by serine carboxypeptidase-like 8 (SCPL8, SNG1, K09757). Genes: Arabidopsis SNG1.
  Sinapoyl aldehyde => Sinapate. Reaction R07442: Sinapoyl aldehyde + NADP+ + H2O <=> Sinapate + NADPH + H+ [EC 1.2.1.68]. Catalysed by coniferyl-aldehyde dehydrogenase (REF1, K12355). Genes: Arabidopsis ALDH2C4.
  Ferulate => 5-Hydroxyferulic acid. Reaction R07440: Ferulate + NADPH + H+ + Oxygen <=> 5-Hydroxyferulic acid + NADP+ + H2O [EC 1.14.13.-]. Catalysed by ferulate-5-hydroxylase (CYP84A, F5H, K09755). Genes: Arabidopsis FAH1, CYP84A4.
  5-Hydroxyferulic acid => Sinapate. Reaction R02379: S-Adenosyl-L-methionine + 5-Hydroxyferulic acid <=> S-Adenosyl-L-homocysteine + Sinapate [EC 2.1.1.68]. Catalysed by caffeic acid 3-O-methyltransferase / acetylserotonin O-methyltransferase / flavone 3'-O-methyltransferase (COMT, K13066). Genes: Arabidopsis OMT1.
  5-Hydroxyferulic acid => 5-Hydroxyferuloyl-CoA. Reaction R06583: 5-Hydroxyferulic acid + CoA + ATP <=> 5-Hydroxyferuloyl-CoA + AMP + Diphosphate [EC 6.2.1.12]. Catalysed by 4-coumarate--CoA ligase (K01904). Genes: Arabidopsis 4CL1, ACOS5, 4CL3, 4CL5, 4CL2, AT4G05160, AT4G19010, AT5G63380.
  Coniferyl aldehyde => Ferulate. Reaction R05701: Coniferyl aldehyde + H2O + NADP+ <=> Ferulate + NADPH + H+ [EC 1.2.1.68]. Catalysed by coniferyl-aldehyde dehydrogenase (REF1, K12355). Genes: Arabidopsis ALDH2C4.
  Reaction R07436: p-Coumaroyl-CoA <=> Caffeoyl-CoA [EC 1.14.13.-].
  p-Coumaroyl-CoA + Spermidine => N1,N5,N10-Tricoumaroyl spermidine. Reaction R08983: 3 p-Coumaroyl-CoA + Spermidine <=> N1,N5,N10-Tricoumaroyl spermidine + 3 CoA.
  Reaction R08984: N1,N5,N10-Tricoumaroyl spermidine <=> N1,N5,N10-Tricaffeoyl spermidine [EC 1.14.13.-]. Catalysed by cytochrome P450 family 98 subfamily A8 (CYP98A8, K15506); cytochrome P450 family 98 subfamily A9 (CYP98A9, K23662). Genes: Arabidopsis CYP98A8, CYP98A9.
  Reaction R08985: N1,N5,N10-Tricaffeoyl spermidine <=> N1,N5,N10-Triferuloyl spermidine [EC 2.1.1.-].
  Reaction R08986: N1,N5,N10-Triferuloyl spermidine <=> N1,N5,N10-Tri(hydroxyferuloyl) spermidine [EC 1.14.13.-]. Catalysed by cytochrome P450 family 98 subfamily A8 (CYP98A8, K15506). Genes: Arabidopsis CYP98A8.
  N1,N5,N10-Tri(hydroxyferuloyl) spermidine => N1,N5-Di(hydroxyferuloyl)-N10-sinapoyl spermidine. Reaction R08987: N1,N5,N10-Tri(hydroxyferuloyl) spermidine + S-Adenosyl-L-methionine <=> N1,N5-Di(hydroxyferuloyl)-N10-sinapoyl spermidine + S-Adenosyl-L-homocysteine [EC 2.1.1.-]. Catalysed by putative caffeoyl-CoA 3-O-methyltransferase (ATTSM1, K13067). Genes: Arabidopsis TSM1.
  4-Coumarate => 4-Hydroxystyrene. Reaction R02952: 4-Coumarate <=> 4-Hydroxystyrene + CO2 [EC 4.1.1.102]. Enzyme: phenacrylate decarboxylase.
  Reaction R07826: 4-Coumarate <=> Caffeate [EC 1.14.13.-].
  Caffeate => Caffeoyl-CoA. Reaction R01943: ATP + Caffeate + CoA <=> AMP + Diphosphate + Caffeoyl-CoA [EC 6.2.1.12]. Catalysed by 4-coumarate--CoA ligase (K01904). Genes: Arabidopsis 4CL1, ACOS5, 4CL3, 4CL5, 4CL2, AT4G05160, AT4G19010, AT5G63380.
  Caffeate => 3-(2-Carboxyethenyl)-cis,cis-muconate. Reaction R03365: Caffeate + Oxygen <=> 3-(2-Carboxyethenyl)-cis,cis-muconate [EC 1.13.11.22]. Enzyme: caffeate 3,4-dioxygenase.
  Caffeate => Ferulate. Reaction R03366: S-Adenosyl-L-methionine + Caffeate <=> S-Adenosyl-L-homocysteine + Ferulate [EC 2.1.1.68]. Catalysed by caffeic acid 3-O-methyltransferase / acetylserotonin O-methyltransferase / flavone 3'-O-methyltransferase (COMT, K13066). Genes: Arabidopsis OMT1.
  Caffeate => 4-Vinylcatechol. Reaction R03367: Caffeate <=> 3,4-Dihydroxystyrene + CO2 [EC 4.1.1.102]. Enzyme: phenacrylate decarboxylase.
  Reaction R06579: 4-Hydroxycinnamyl aldehyde <=> Caffeic aldehyde [EC 1.14.13.-].
  4-Coumaryl alcohol => 4-Hydroxycinnamyl alcohol 4-D-glucoside. Reaction R04005: UDP-glucose + 4-Coumaryl alcohol <=> UDP + 4-Hydroxycinnamyl alcohol 4-D-glucoside [EC 2.4.1.111]. Catalysed by coniferyl-alcohol glucosyltransferase (UGT72E, K12356). Genes: Arabidopsis UGT72E1, UGT72E3, UGT72E2.
  4-Hydroxycinnamyl alcohol 4-D-glucoside => 4-Coumaryl alcohol. Reaction R04006: 4-Hydroxycinnamyl alcohol 4-D-glucoside + H2O <=> 4-Coumaryl alcohol + D-Glucose [EC 3.2.1.126]. Enzyme: coniferin beta-glucosidase.
  Reaction R04007: 4-Coumaryl alcohol <=> p-Hydroxyphenyl lignin [EC 1.11.1.21, 1.11.1.7]. Catalysed by peroxidase (K00430); catalase-peroxidase (katG, K03782); peroxiredoxin 6 (PRDX6, K11188). Genes: human PRDX6; Arabidopsis AT1G05240, AT1G05250, RCI3, PER4, AT1G14550, AT1G24110, AT1G30870, AT1G34510, AT1G44970, AT1G49570, AT1G68850, AT1G71695, AT1G77100, AT2G18140, AT2G18150, AT2G18980, AT2G22420, AT2G24800, AT2G34060, AT2G35380, AT2G37130, AT2G38380, AT2G38390, AT2G39040, AT2G41480, AT2G43480, AT3G01190, AT3G03670, AT3G17070, AT3G21770, AT3G28200, AT3G32980, PRXCA, PRXCB, AT3G49960, AT3G50990, Prx37, AT4G08780, AT4G11290, AT4G16270, AT4G17690, PRXR1, AT4G25980, AT4G26010, AT4G30170, AT4G31760, AT4G33420, AT4G33870, AT4G36430, AT4G37520, AT4G37530, PRX52, PA2, AT5G06730, AT5G14130, AT5G15180, AT5G17820, AT5G19880, AT5G19890, RHS18, AT5G24070, AT5G39580, AT5G40150, PER64, AT5G47000, AT5G51890, AT5G58390, AT5G58400, AT5G64100, AT5G64110, AT5G64120, AT5G66390, RHS19, PER1; E. coli katG.
  Reaction R06580: 4-Coumaryl alcohol <=> Caffeyl alcohol.
  4-Coumaryl alcohol => Coumaryl acetate. Reaction R10254: 4-Coumaryl alcohol + Acetyl-CoA <=> Coumaryl acetate + CoA [EC 2.3.1.-]. Catalysed by coniferyl alcohol acyltransferase (CFAT, K17054).
  Coumaryl acetate => Chavicol. Reaction R10249: Coumaryl acetate + NADPH + H+ <=> Chavicol + NADP+ + Acetate [EC 1.1.1.318]. Catalysed by eugenol synthase (EGS1, K17055).
  Chavicol => Estragole. Reaction R10251: Chavicol + S-Adenosyl-L-methionine <=> Estragole + S-Adenosyl-L-homocysteine [EC 2.1.1.146]. Catalysed by eugenol/chavicol O-methyltransferase (EOMT1, CVOMT1, K17058).
  Coumaryl acetate => Isochavicol. Reaction R10289: Coumaryl acetate + NADPH + H+ <=> Isochavicol + Acetate + NADP+ [EC 1.1.1.319]. Catalysed by isoeugenol synthase (IGS1, K17056).
  Isochavicol => Anethole. Reaction R10252: Isochavicol + S-Adenosyl-L-methionine <=> Anethole + S-Adenosyl-L-homocysteine [EC 2.1.1.279]. Catalysed by trans-anol O-methyltransferase (AIMT1, K17059).
  5-O-Caffeoylshikimic acid => Caffeate. Reaction R10701: 5-O-Caffeoylshikimic acid + H2O <=> Caffeate + Shikimate [EC 3.1.1.-]. Catalysed by caffeoylshikimate esterase (CSE, K18368). Genes: Arabidopsis LysoPL2, AT1G77420, AT2G39420, AT2G47630, AT3G55180, AT3G62860, AT5G16120.

The pathway described above: Phenylpropanoid biosynthesis
KEGG reference pathway map00940
Class: Metabolism > Biosynthesis of other secondary metabolites

Phenylpropanoids are a group of plant secondary metabolites derived from phenylalanine and having a wide variety of functions both as structural and signaling molecules. Phenylalanine is first converted to cinnamic acid by deamination. It is followed by hydroxylation and frequent methylation to generate coumaric acid and other acids with a phenylpropane (C6-C3) unit. Reduction of the CoA-activated carboxyl groups of these acids results in the corresponding aldehydes and alcohols. The alcohols are called monolignols, the starting compounds for biosynthesis of lignin.

## Modules
  Flavanone biosynthesis, phenylalanine => naringenin (M00137)
  Monolignol biosynthesis, phenylalanine/tyrosine => monolignol (M00039)

## Related pathways
  Ubiquinone and other terpenoid-quinone biosynthesis (map00130)
  Phenylalanine, tyrosine and tryptophan biosynthesis (map00400)
  Flavonoid biosynthesis (map00941)
  Stilbenoid, diarylheptanoid and gingerol biosynthesis (map00945)

## Cross-references
  GO: 0009699

## References
  Nair RB et al. The Arabidopsis thaliana REDUCED EPIDERMAL FLUORESCENCE1 gene encodes an aldehyde dehydrogenase involved in ferulic acid and sinapic acid biosynthesis. Plant Cell 16:544-54 (2004) doi:10.1105/tpc.017509
  Baucher M et al. Lignin: genetic engineering and impact on pulping. Crit Rev Biochem Mol Biol 38:305-50 (2003) doi:10.1080/10409230391036757
  Rogers LA et al. Light, the circadian clock, and sugar perception in the control of lignin biosynthesis. J Exp Bot 56:1651-63 (2005) doi:10.1093/jxb/eri162
  Whetten R and Sederoff R. Lignin Biosynthesis. Plant Cell 7:1001-1013 (1995) doi:10.1105/tpc.7.7.1001
  Lorenzen M et al. Sinapic acid ester metabolism in wild type and a sinapoylglucose-accumulating mutant of arabidopsis. Plant Physiol 112:1625-30 (1996) PMID:8972602
  Chapple CC et al. An Arabidopsis mutant defective in the general phenylpropanoid pathway. Plant Cell 4:1413-24 (1992) PMID:1477555
  Raes J et al. Genome-wide characterization of the lignification toolbox in Arabidopsis. Plant Physiol 133:1051-71 (2003) doi:10.1104/pp.103.026484
  Costa MA et al. An in silico assessment of gene function and organization of the phenylpropanoid pathway metabolic networks in Arabidopsis thaliana and limitations thereof. Phytochemistry 64:1097-112 (2003) doi:10.1016/S0031-9422(03)00517-X
  Meyermans H et al. Modifications in lignin and accumulation of phenolic glucosides in poplar xylem upon down-regulation of caffeoyl-coenzyme A O-methyltransferase, an enzyme involved in lignin biosynthesis. J Biol Chem 275:36899-909 (2000) doi:10.1074/jbc.M006915200
  Gachon CM et al. Transcriptional co-regulation of secondary metabolism enzymes in Arabidopsis: functional and evolutionary implications. Plant Mol Biol 58:229-45 (2005) doi:10.1007/s11103-005-5346-5
  Li L et al. 5-hydroxyconiferyl aldehyde modulates enzymatic methylation for syringyl monolignol formation, a new view of monolignol biosynthesis in angiosperms. J Biol Chem 275:6537-45 (2000) doi:10.1074/jbc.275.9.6537
  Yamauchi K et al. Evidence for the biosynthetic pathway from sinapic acid to syringyl lignin using labeled sinapic acid with stable isotope at both methoxy groups in Robinia pseudoacacia and Nerium indicum. J Agric Food Chem 50:3222-7 (2002) doi:10.1021/jf011565x
  Eckardt NA. Probing the mysteries of lignin biosynthesis: the crystal structure of caffeic acid/5-hydroxyferulic acid 3/5-O-methyltransferase provides new insights. Plant Cell 14:1185-9 (2002) doi:10.1105/tpc.140610
  PubMed ids linked to this entry: 10692459, 10934215, 12009990, 12084820, 12242395, 14551235, 14568076, 14612585, 14729911, 1477555, 15878986, 16027976, 8972602
